enabled by nme5 Drer
GO-CAM causal activity model. Organism: Danio rerio.
Gene products: nme5

Activities:
1. activity of nme5 [mutant phenotype: PMID 32185794]
   part of: cilium movement [PMID 32185794]